Pathway figure: Proposed S clerotinia sclerotiorum eukaryotic protein kinases (ePKs) involved in response to nutrients and environmental stresses
Paper: The eukaryotic protein kinase superfamily of the necrotrophic fungal plant pathogen, S clerotinia sclerotiorum . Dwayne D. Hegedus, et al. Mol Plant Pathol. 2016 May;17(4):634-647. PMC6638376, F3

Caption: Proposed S clerotinia sclerotiorum eukaryotic protein kinases (ePKs) involved in response to nutrients and environmental stresses. Kinases are shown in ovals and named according to the most closely related S accharomyces cerevisiae orthologue. Colours indicate ePK groups as in Fig. . Full lines indicate established kinase reactions, whereas proposed reactions are indicated by ‘?’. Non‐kinase pathway components are shown in boxes with interactions indicated by broken lines.
